Pectin degradation locus of Segatella copri DSM 18205 (PUL0768)
============================================================

Experimentally studied polysaccharide utilization locus (dbCAN-PUL).
Substrate: Pectin
Direction: degradation
Organism: Segatella copri DSM 18205
Genome: NZ_CP102288.1, 3094181-3109415
Loci: NQ544_12960-NQ544_12990
Evidence: RNA-seq, qRT-PCR, gas chromatography and mass spectrometry, thin layer chromatography
PMID: 39636128
CAZyme families: GH2,GH53,PL1|CBM77

Genes in order:

NQ544_RS12960, 1-2325 (+): CAZyme, PL1 + CBM77
NQ544_RS12965, 2526-5492 (+): transporter, TC 1.B.14.6.1
NQ544_RS12970, 5538-7223 (+): transporter, TC 8.A.46.1.1
NQ544_RS12975, 7236-8645 (+): DUF5114 domain-containing protein
NQ544_RS12980, 8664-9758 (+): CAZyme, GH53
NQ544_RS12985, 9763-12213 (+): CAZyme, GH2
NQ544_RS12990, 12356-15235 (+): transcription factor, HTH_AraC,HTH_AraC,HTH_AraC,DBD-SUPERFAMILY + 0035607,DBD-SUPERFAMILY + 0035607